An enzyme

[Reaction]
- a (2S)-2-hydroxycarboxylate + NAD+ = a 2-oxocarboxylate + NADH + H+

[Reactions in KEGG]
- (2R)-3-Sulfolactate + NAD+ <=> 3-Sulfopyruvate + NADH + H+ (R07136)
- (S)-2-Hydroxyacid + NAD+ <=> 2-Oxo acid + NADH + H+ (R10189)

[Substrates]
- (2S)-2-hydroxycarboxylate; NAD+

[Products]
- 2-oxocarboxylate; NADH; H+

[Pathways]
- Methane metabolism (map00680)
- Metabolic pathways (map01100)
- Microbial metabolism in diverse environments (map01120)

The enzyme described above: L-2-hydroxycarboxylate dehydrogenase (NAD+)
EC 1.1.1.337
Class: Oxidoreductases > Acting on the CH-OH group of donors > With NAD+ or NADP+ as acceptor
Systematic name: (2S)-2-hydroxycarboxylate:NAD+ oxidoreductase
Also called: (R)-sulfolactate:NAD+ oxidoreductase; L-sulfolactate dehydrogenase; (R)-sulfolactate dehydrogenase; L-2-hydroxyacid dehydrogenase (NAD+); ComC

[Comment]
- The enzyme from the archaeon Methanocaldococcus jannaschii acts on multiple (S)-2-hydroxycarboxylates including (2R)-3-sulfolactate, (S)-malate, (S)-lactate, and (S)-2-hydroxyglutarate [3]. Note that (2R)-3-sulfolactate has the same stereo configuration as (2S)-2-hydroxycarboxylates.

[Orthologs]
- L-2-hydroxycarboxylate dehydrogenase (NAD+) (comC, K05884)

[History]
- EC 1.1.1.337 created 2012

[References]
- Graupner M et al. Identification of an archaeal 2-hydroxy acid dehydrogenase catalyzing reactions involved in coenzyme biosynthesis in methanoarchaea. J Bacteriol 182:3688-92 (2000) PMID:10850983
- Graupner M and White RH. The first examples of (S)-2-hydroxyacid dehydrogenases catalyzing the transfer of the pro-4S hydrogen of NADH are found in the archaea. Biochim Biophys Acta 1548:169-73 (2001) PMID:11451450
- Graham DE and White RH. Elucidation of methanogenic coenzyme biosyntheses: from spectroscopy to genomics. Nat Prod Rep 19:133-47 (2002) PMID:12013276
- Rein U et al. Dissimilation of cysteate via 3-sulfolactate sulfo-lyase and a sulfate exporter in Paracoccus pantotrophus NKNCYSA. Microbiology 151:737-47 (2005) PMID:15758220
